Farnesyldiphosphate (cpd00350) in ModelSEED biochemistry

formula C15H25O7P2, charge -3, mass 380.0; SMILES CC(C)=CCC/C(C)=C/CC/C(C)=C/COP(=O)([O-])OP(=O)([O-])[O-]; InChIKey VWFJDQUYCIWHTN-YFVJMOTDSA-K

Synonyms: (2-trans,6-trans)-farnesyl diphosphate(3-); (2E,6E)-farnesyl diphosphate; (2E,6E)-3,7,11-trimethyldodeca-2,6,10-trien-1-yl (phosphonatooxy)phosphonate; (2E,6E)-3,7,11-trimethyldodeca-2,6,10-trien-1-yl diphosphate; (2E,6E)-Farnesyl diphosphate; (2E,6E)-farnesyl diphosphate(3-); (E,E)-farnesyl diphosphate; (E,E)-farnesyl diphosphate(3-)

KEGG C00448; MetaCyc FARNESYL-PP; ChEBI 175763; BiGG frdp

Formed in:
- Isopentenyldiphosphate + Geranyldiphosphate => PPi + Farnesyldiphosphate (rxn01466, EC 2.5.1.10)
- Dehydrosqualene => Farnesyldiphosphate (rxn07467, EC 2.5.1.-)
- Levomenol => Farnesyldiphosphate (rxn11881, EC 4.2.3.-)
- Humulene => Farnesyldiphosphate (rxn11884)
- Farnesyldiphosphate [inside] <=> Farnesyldiphosphate [outside] (rxn13290)
- PPi + Acetone + Geosmin => 2 H2O + Farnesyldiphosphate (rxn14255, EC 4.2.3.-)
- CTP + trans,trans-Farnesyl phosphate <=> CDP + Farnesyldiphosphate (rxn16691, EC 2.7.4.-, 2.7.4.32)
- Isopentenyldiphosphate + Geranylgeranyl diphosphate => PPi + Farnesyldiphosphate (rxn30111)
- Isopentenyldiphosphate + (E)-geranyl phosphate => PPi + Farnesyldiphosphate (rxn32442, EC 2.5.1.10)
- H2O [inside] + ATP [inside] + Farnesyldiphosphate [inside] => ADP [inside] + Phosphate [inside] + H+ [inside] + Farnesyldiphosphate [outside] (rxn37987, EC 3.6.3.1)
Consumed in:
- 2 Farnesyldiphosphate => PPi + Presqualene diphosphate (rxn00498, EC 2.5.1.-, 2.5.1.103)
- Isopentenyldiphosphate + Farnesyldiphosphate => PPi + Geranylgeranyl diphosphate (rxn01486, EC 2.5.1.29)
- ATP + Farnesyldiphosphate <=> ADP + Farnesyl triphosphate (rxn01655, EC 2.7.4.18)
- Farnesyldiphosphate <=> PPi + Pentalenene (rxn01656, EC 4.2.3.7)
- Farnesyldiphosphate => PPi + Trichodiene (rxn01657, EC 4.2.3.6)
- Farnesyldiphosphate => PPi + Aristolochene (rxn01658, EC 4.2.3.9)
- Farnesyldiphosphate => PPi + (-)-ABA (rxn01659)
- Farnesyldiphosphate <=> NPP (rxn01660, EC 5.5.1.-)
- Farnesyldiphosphate => PPi + (+)-delta-Cadinene (rxn01661, EC 4.2.3.13)
- Isopentenyldiphosphate + Farnesyldiphosphate => PPi + trans,trans,cis-Geranylgeranyl diphosphate (rxn03843, EC 2.5.1.-)
- NADPH + H+ + 2 Farnesyldiphosphate => NADP + 2 PPi + Supraene (rxn04147, EC 2.5.1.21)
- Farnesyldiphosphate => PPi + Vetispiradiene (rxn04379, EC 4.2.3.21)
- H2O + Heme + Farnesyldiphosphate <=> PPi + hemeO (rxn05120, EC 2.5.1.-)
- Farnesyldiphosphate <=> Polyprenol (rxn06150)
- Farnesyldiphosphate => PPi + Amorpha-4,11-diene (rxn07446, EC 4.2.3.24)
- H2O + Farnesyldiphosphate => PPi + Germacradienol (rxn07462, EC 4.2.3.22)
- Farnesyldiphosphate => PPi + (-)-Germacrene D (rxn07463, EC 4.2.3.75)
- Farnesyldiphosphate => PPi + (+)-Germacrene A (rxn07464, EC 4.2.3.23)
- Farnesyldiphosphate <=> PPi + epi-Isozizaene (rxn07621, EC 4.2.3.37)
- 5 Isopentenyldiphosphate + Farnesyldiphosphate => 5 PPi + Farnesylfarnesylgeraniol (rxn09037, EC 2.5.1.90)
- 8 Isopentenyldiphosphate + Farnesyldiphosphate => 8 PPi + Bactoprenyl diphosphate (rxn09345, EC 2.5.1.31)
- 7 Isopentenyldiphosphate + Farnesyldiphosphate => 7 PPi + all trans Decaprenyl diphosphate (rxn10785, EC 2.5.1.91)
- 4 Isopentenyldiphosphate + Farnesyldiphosphate <=> 4 PPi + trans-heptaprenyl diphosphate (rxn11242)
- H2O + Farnesyldiphosphate <=> PPi + Farnesol (rxn11530, EC 3.1.7.1)
- 2 Farnesyldiphosphate => 2 PPi + Dehydrosqualene (rxn11684, EC 2.5.1.96)
- H2O + Farnesyldiphosphate => PPi + Nerolidol (rxn11885, EC 4.2.3.48)
- Farnesyldiphosphate => PPi + Humulene (rxn12056, EC 4.2.3.-, 4.2.3.104)
- Farnesyldiphosphate => PPi + gamma-Humulene (rxn12181, EC 4.2.3.56)
- Farnesyldiphosphate => PPi + Caryophyllene (rxn12182, EC 4.2.3.57)
- Farnesyldiphosphate <=> PPi + Longifolene (rxn12183, EC 4.2.3.58)
- Farnesyldiphosphate => PPi + Acetone + Geosmin (rxn12184, EC 4.2.3.-)
- Farnesyldiphosphate => PPi + Germacrene B (rxn12186, EC 4.2.3.71)
- Farnesyldiphosphate => PPi + beta-Selinene (rxn12187, EC 4.2.3.66)
- 3 Isopentenyldiphosphate + Farnesyldiphosphate => 3 PPi + all-trans-Hexaprenyl diphosphate (rxn13477, EC 2.5.1.83)
- Farnesyldiphosphate <=> (2Z,6E)-Farnesyl diphosphate (rxn13956)
- H2O + Farnesyldiphosphate => PPi + 2-trans,6-trans-Farnesol (rxn14080, EC 3.1.7.6)
- Farnesyldiphosphate => PPi + (+)-Valencene (rxn14163, EC 4.2.3.73)
- Farnesyldiphosphate => PPi + beta-Farnesene (rxn14215, EC 4.2.3.47)
- H2O + Farnesyldiphosphate => PPi + Levomenol (rxn14233, EC 4.2.3.38)
- Farnesyldiphosphate => PPi + alpha-Farnesene (rxn14294, EC 4.2.3.46)
- Isopentenyldiphosphate + Farnesyldiphosphate <=> PPi + Dehydrodolichol diphosphate (rxn15542, EC 2.5.1.87)
- H+ + Farnesyldiphosphate + Bacteriochlorophyllide c <=> PPi + Bacteriochlorophyll c (rxn15934, EC 2.5.1.-)
- H+ + Farnesyldiphosphate + Bacteriochlorophyllide d <=> PPi + Bacteriochlorophyll d (rxn15935, EC 2.5.1.-)
- H2O + Farnesyldiphosphate <=> PPi + 8-epi-Cedrol (rxn16002, EC 4.2.3.39)
- 4 Isopentenyldiphosphate + Farnesyldiphosphate => 4 PPi + all-trans-Heptaprenyl diphosphate (rxn16108, EC 2.5.1.30)
- Farnesyldiphosphate => PPi + Zingiberene (rxn16366, EC 4.2.3.65)
- H2O + Farnesyldiphosphate => PPi + beta-Eudesmol (rxn16367, EC 4.2.3.68)
- Farnesyldiphosphate => PPi + (+)-Germacrene D (rxn16402, EC 4.2.3.77)
- Farnesyldiphosphate => PPi + 5-Epiaristolochene (rxn16418, EC 4.2.3.61)
- Farnesyldiphosphate => PPi + (-)-alpha-Gurjunene (rxn16448, EC 4.2.3.72)
- Farnesyldiphosphate <=> PPi + (+)-alpha-Barbatene (rxn16456, EC 4.2.3.69)
- Farnesyldiphosphate => PPi + (+)-Cubenene (rxn16457, EC 4.2.3.63)
- Farnesyldiphosphate => PPi + (+)-delta-Selinene (rxn16458, EC 4.2.3.76)
- H2O + Farnesyldiphosphate => PPi + (+)-Epicubenol (rxn16459, EC 4.2.3.64)
- H2O + Farnesyldiphosphate => PPi + (3R,6E)-Nerolidol (rxn16460, EC 4.2.3.49)
- Farnesyldiphosphate => PPi + (E)-gamma-Bisabolene (rxn16461, EC 4.2.3.59)
- Farnesyldiphosphate => PPi + gamma-Bisabolene (rxn16462, EC 4.2.3.40)
- Farnesyldiphosphate => PPi + beta-Bisabolene (rxn16465, EC 4.2.3.55)
- Farnesyldiphosphate => PPi + Germacrene C (rxn16466, EC 4.2.3.60)
- Farnesyldiphosphate => PPi + cis-Muurola-3,5-diene (rxn16468, EC 4.2.3.67)
- Farnesyldiphosphate => PPi + cis-Muurola-4(14),5-diene (rxn16469, EC 4.2.3.67)
- H2O + Farnesyldiphosphate => PPi + Drimenol (rxn16470, EC 3.1.7.7, 4.2.3.194)
- H2O + Farnesyldiphosphate <=> PPi + Patchoulol (rxn16471, EC 4.2.3.70)
- H2O + Farnesyldiphosphate <=> PPi + Presilphiperfolan-8beta-ol (rxn16472, EC 4.2.3.74)
- H2O + Farnesyldiphosphate => PPi + alpha-Eudesmol (rxn16630, EC 4.2.3.85)
- H2O + Farnesyldiphosphate => PPi + 10-epi-gamma-Eudesmol (rxn16631, EC 4.2.3.84)
- Farnesyldiphosphate + Protein-cysteine <=> PPi + S-Farnesyl protein (rxn16685, EC 2.5.1.58)
- Farnesyldiphosphate => PPi + 7-epi-alpha-Selinene (rxn16724, EC 4.2.3.86)
- Farnesyldiphosphate => PPi + alpha-Guaiene (rxn16725, EC 4.2.3.87)
- Farnesyldiphosphate => PPi + Viridiflorene (rxn16726, EC 4.2.3.88)
- Farnesyldiphosphate => PPi + (+)-beta-Caryophyllene (rxn16727, EC 4.2.3.89)
- Farnesyldiphosphate => PPi + 5-epi-alpha-Selinene (rxn16728, EC 4.2.3.90)
- H2O + Farnesyldiphosphate <=> PPi + Cubebol (rxn16729, EC 4.2.3.91)
- Farnesyldiphosphate => PPi + (+)-gamma-Cadinene (rxn16730, EC 4.2.3.92)
- Farnesyldiphosphate => PPi + delta-Guaiene (rxn16731, EC 4.2.3.93)
- Farnesyldiphosphate => PPi + gamma-Curcumene (rxn16732, EC 4.2.3.94)
- Farnesyldiphosphate => PPi + (-)-alpha-Cuprenene (rxn16733, EC 4.2.3.95)
- H2O + Farnesyldiphosphate => PPi + Avermitilol (rxn16734, EC 4.2.3.96)
- Farnesyldiphosphate => PPi + (-)-delta-Cadinene (rxn16735, EC 4.2.3.97)
- H2O + Farnesyldiphosphate => PPi + (+)-T-Muurolol (rxn16736, EC 4.2.3.98)
- Farnesyldiphosphate => PPi + Bicyclogermacrene (rxn16738, EC 4.2.3.100)
- Farnesyldiphosphate => PPi + 7-epi-Sesquithujene (rxn16739, EC 4.2.3.101, 4.2.3.102)
- Farnesyldiphosphate => PPi + Sesquithujene (rxn16740, EC 4.2.3.101, 4.2.3.102)
- Farnesyldiphosphate => PPi + beta-Sesquiphellandrene (rxn16822, EC 4.2.3.123)
- Farnesyldiphosphate + PROT-CYS <=> PPi + S-FARNESYL-PROTEIN (rxn17646, EC 2.5.1.58)
- Farnesyldiphosphate => PPi + 2 H+ + CPD-11391 (rxn20953)
- Farnesyldiphosphate => PPi + (-)-beta-curcumene (rxn20954, EC 4.3.2.-)
- H2O + Farnesyldiphosphate <=> PPi + Patchouli alcohol (rxn20955, EC 4.2.3.70)
- Farnesyldiphosphate => PPi + beta-patchoulene (rxn20956)
- Farnesyldiphosphate <=> PPi + gamma-patchoulene (rxn20957)
- Farnesyldiphosphate <=> PPi + alpha-patchoulene (rxn20958)
- H2O + Farnesyldiphosphate => Phosphate + H+ + trans,trans-Farnesyl phosphate (rxn22130, EC 3.6.1.-, 3.6.1.68)
- Isopentenyldiphosphate + Farnesyldiphosphate <=> PPi + Di-trans-poly-cis-polyprenyl-PP (rxn22275, EC 2.5.1.87)
- Farnesyldiphosphate => PPi + (+)-alpha-Santalene (rxn22946, EC 4.2.3.82)
- Farnesyldiphosphate <=> PPi + beta-Santalene (rxn22947, EC 4.2.3.83)
- H+ + 2 Farnesyldiphosphate + NADH-P-OR-NOP <=> 2 PPi + Supraene + NAD-P-OR-NOP (rxn23431, EC 2.5.1.21)
- Farnesyldiphosphate <=> PPi + (+)-iso-italicene (rxn23630, EC 4.3.2.-)
- H2O + Farnesyldiphosphate => PPi + 1-naphthalenol, decahydro-1,4a-dimethyl-7-(1-methylethenyl)-, (1S,4aS,7R,8aS)- (rxn23646, EC 4.2.3.-)
- Farnesyldiphosphate => PPi + (+)-selina-4,11-diene (rxn23653, EC 4.2.3.-)
- Farnesyldiphosphate => PPi + Delta-Selinenes (rxn23656, EC 4.2.3.76)
- Farnesyldiphosphate <=> PPi + Copaene (rxn24910, EC 4.2.3.-, 4.2.3.133)
- Farnesyldiphosphate <=> PPi + (+)-thujopsene (rxn24911, EC 4.2.3.79)
- Farnesyldiphosphate => PPi + isobazzanene (rxn24912, EC 4.2.3.-)
- Farnesyldiphosphate <=> PPi + (+)-beta-barbatene (rxn24913, EC 4.2.3.-)
- Farnesyldiphosphate => PPi + beta-acoradiene (rxn24914, EC 4.2.3.-)
- Farnesyldiphosphate => PPi + (+)-beta-Chamigrene (rxn24915, EC 4.2.3.78)
- Farnesyldiphosphate => PPi + alpha-Chamigrene (rxn24917, EC 4.2.3.-)
- Farnesyldiphosphate => PPi + delta-cuprenene (rxn24918, EC 4.2.3.-)
- Farnesyldiphosphate => PPi + beta-Elemene (rxn24919, EC 4.2.3.-)
- Farnesyldiphosphate => PPi + sibirene (rxn24995, EC 4.2.3.-)
- Farnesyldiphosphate => PPi + alpha-himachalene (rxn24996, EC 4.2.3.-)
- Farnesyldiphosphate => PPi + beta-himachalene (rxn24997, EC 4.2.3.-)
- Farnesyldiphosphate => PPi + gamma-himachalene (rxn24998, EC 4.2.3.-)
- Farnesyldiphosphate <=> PPi + alpha-Cubebene (rxn24999, EC 4.2.3.-)
- Farnesyldiphosphate <=> PPi + beta-copaene (rxn25000, EC 4.2.3.-, 4.2.3.127)
- Farnesyldiphosphate => PPi + (Z,E)-germacrene B (rxn25001, EC 4.2.3.-)
- Farnesyldiphosphate => PPi + seli-3,7(11)-diene (rxn25002, EC 4.2.3.-)
- Farnesyldiphosphate => PPi + guaia-6,9-diene (rxn25003, EC 4.2.3.-)
- Farnesyldiphosphate <=> PPi + longicyclene (rxn25004, EC 4.2.3.-)
- Farnesyldiphosphate <=> PPi + beta-longipinene (rxn25005, EC 4.2.3.-)
- Farnesyldiphosphate => PPi + beta-Gurjunene (rxn25006, EC 4.2.3.-)
- H2O + Farnesyldiphosphate <=> PPi + longiborneol (rxn25008, EC 4.2.3.-)
- Farnesyldiphosphate <=> PPi + alpha-longipinene (rxn25009, EC 4.2.3.80)
- Farnesyldiphosphate <=> PPi + cyclosativene (rxn25010, EC 4.2.3.-)
- Farnesyldiphosphate <=> PPi + alpha-Cedrene (rxn25013, EC 4.2.3.-)
- Farnesyldiphosphate <=> PPi + beta-cedrene (rxn25014, EC 4.2.3.-)
- Farnesyldiphosphate => PPi + Alpha-selinene (rxn25015, EC 4.2.3.-)
- Farnesyldiphosphate => PPi + alpha-Cadinene (rxn25016, EC 4.2.3.-)
- Farnesyldiphosphate => PPi + beta-Cadinene (rxn25017, EC 4.2.3.-)
- Farnesyldiphosphate => PPi + (+)-gamma-amorphene (rxn25018, EC 4.2.3.-)
- Farnesyldiphosphate => PPi + (+)-gamma-muurolene (rxn25019, EC 4.2.3.-, 4.2.3.126)
- Farnesyldiphosphate => PPi + (+)-gamma-bulgarene (rxn25020, EC 4.2.3.-)
- Farnesyldiphosphate => PPi + (+)-delta-amorphene (rxn25021, EC 4.2.3.-)
- Farnesyldiphosphate => PPi + (+)-beta-amorphene (rxn25022, EC 4.2.3.-)
- Farnesyldiphosphate => PPi + (+)-beta-muurolene (rxn25023)
- Farnesyldiphosphate => PPi + (+)-beta-bulgarene (rxn25024, EC 4.2.3.-)
- Farnesyldiphosphate => PPi + (+)-alpha-amorphene (rxn25025, EC 4.2.3.-, 4.2.3.162)
- Farnesyldiphosphate => PPi + (+)-alpha-muurolene (rxn25026, EC 4.2.3.-, 4.2.3.125)
- Farnesyldiphosphate => PPi + (+)-alpha-bulgarene (rxn25027, EC 4.2.3.-)
- Farnesyldiphosphate <=> PPi + (+)-sativene (rxn25028, EC 4.2.3.-, 4.2.3.129)
- Farnesyldiphosphate <=> PPi + beta-ylangene (rxn25029, EC 4.2.3.-)
- Farnesyldiphosphate <=> PPi + alpha-Ylangene (rxn25030, EC 4.2.3.-)
- Farnesyldiphosphate <=> PPi + beta-Cubebene (rxn25031, EC 4.2.3.-, 4.2.3.128)
- Farnesyldiphosphate => PPi + 2 H+ + nootkatene (rxn25032, EC 4.2.3.-)
- Farnesyldiphosphate <=> PPi + Cyperene (rxn25033, EC 4.2.3.-)
- Farnesyldiphosphate <=> PPi + rotundene (rxn25034, EC 4.2.3.-)
- Farnesyldiphosphate => PPi + 4 H+ + gamma-calacorene (rxn25035, EC 4.2.3.-)
- Farnesyldiphosphate => PPi + 6 H+ + cadalene (rxn25036, EC 4.2.3.-)
- Farnesyldiphosphate => PPi + (-)-exo-alpha-bergamotene (rxn25039, EC 4.2.3.81)
- Farnesyldiphosphate => PPi + Sesquisabinene (rxn25040, EC 4.2.3.-)
- Farnesyldiphosphate => PPi + (Z,E)-alpha-farnesene (rxn25240)
- 8 Isopentenyldiphosphate + Farnesyldiphosphate => 8 PPi + all-trans-undecaprenyl diphosphate (rxn25383, EC 2.5.1.-, 2.5.1.M1)
- 9 Isopentenyldiphosphate + Farnesyldiphosphate => 9 PPi + all-trans-dodecaprenyl diphosphate (rxn25384, EC 2.5.1.-)
- 10 Isopentenyldiphosphate + Farnesyldiphosphate => 10 PPi + all-trans-tridecaprenyl diphosphate (rxn25521, EC 2.5.1.-)
- NADPH + H+ + 2 Farnesyldiphosphate => NADP + 2 PPi + C30 botryococcene (rxn25931)
- 13 Isopentenyldiphosphate + Farnesyldiphosphate => 13 PPi + di-trans, poly-cis-polyprenyl diphosphate (C80) (rxn25952, EC 2.5.1.87)
- Farnesyldiphosphate <=> PPi + (+)-endo-beta-Bergamotene (rxn28152, EC 4.2.3.-)
- Farnesyldiphosphate <=> PPi + CPD-8743 (rxn28402, EC 4.2.3.-)
- NADH + H+ + 2 Farnesyldiphosphate => NAD + 2 PPi + Supraene (rxn37182, EC 2.5.1.21)
- H+ + 7 Isopentenyldiphosphate + Farnesyldiphosphate <=> 7 PPi + (E,E,E,E,E,E,E,Z,Z) Decaprenyl diphosphate (rxn39069)
- Farnesyldiphosphate => PPi + (E)-alpha-Bisabolene (rxn39895, EC 4.2.3.38)
- 7 Isopentenyldiphosphate + Farnesyldiphosphate => 7 PPi + all-trans-Decaprenyl diphosphate (rxn39932, EC 2.5.1.91)
- Farnesyldiphosphate <=> PPi + (+)-Sativene (rxn39965, EC 4.2.3.129)
- Farnesyldiphosphate => PPi + Delta6-Protoilludene (rxn40117, EC 4.2.3.135)
- Farnesyldiphosphate <=> PPi + (-)-alpha-Isocomene (rxn40118, EC 4.2.3.136)
- Farnesyldiphosphate => PPi + (E)-2-epi-beta-Caryophyllene (rxn40119, EC 4.2.3.137)
- H2O + Farnesyldiphosphate => PPi + epi-alpha-bisabolol (rxn40120, EC 4.2.3.138)
- Farnesyldiphosphate => PPi + Valerena-4,7(11)-diene (rxn40121, EC 4.2.3.139)
- H2O + Farnesyldiphosphate => PPi + Kunzeaol (rxn40278, EC 4.2.3.143)
- Farnesyldiphosphate <=> PPi + alpha-Longipinene (rxn40460)
- H2O + Farnesyldiphosphate => PPi + 7-epi-alpha-eudesmol (rxn40676, EC 4.2.3.169)
- H2O + Farnesyldiphosphate => PPi + (+)-hedycaryol (rxn41014, EC 4.2.3.174)
- H+ + Farnesyldiphosphate + CPD-18866 <=> PPi + bacteriochlorophyll d (rxn41128, EC 2.5.1.bl)
- Farnesyldiphosphate => PPi + selina-4(15),7(11)-diene (rxn41432, EC 4.2.3.181)
- H2O + Farnesyldiphosphate => PPi + 10beta-cadin-4-en-10-ol (rxn41817, EC 4.2.3.173)
- H2O + Farnesyldiphosphate <=> PPi + 10-epi-cubebol (rxn41903, EC 4.2.3.175)
- Farnesyldiphosphate <=> PPi + seychellene (rxn42026)
- H2O + Farnesyldiphosphate => PPi + (+)-isoafricanol (rxn42047, EC 4.2.3.157)
- O2 + 2 H+ + Farnesyldiphosphate + 2 Reduced-ferredoxins <=> H2O + 2 Oxidized-ferredoxins + (2E,6E,10E)-12-hydroxy-3,7,11-trimethyldodeca-2,6,10-trien-1-yl phosphonatooxyphosphonate (rxn42392)
- H+ + Farnesyldiphosphate + 12-ethyl-8-propylbacteriochlorophyllide e <=> PPi + 12-ethyl-8-propylbacteriochlorophyll e (rxn42655)
- H2O + Farnesyldiphosphate => PPi + (+)-(2S,3R,9R)-pristinol (rxn42695, EC 4.2.3.182)
- H2O + Farnesyldiphosphate <=> PPi + 4-epi-cubebol (rxn42812, EC 4.2.3.170)
- H+ + Farnesyldiphosphate + CPD-18867 <=> PPi + Bacterio-chlorophyll c (rxn43027)
- Farnesyldiphosphate + 5,7-dihydroxy-4,6-dimethylphthalide <=> PPi + H+ + farnesyl-5,7-dihydroxy-4,6-dimethylphthalide (rxn43217)
- H+ + Farnesyldiphosphate + (31R)-8-ethyl-12-methylbacteriochlorophyllide c <=> PPi + (31R)-8-ethyl-12-methylbacteriochlorophyll c (rxn43281)
- Farnesyldiphosphate + CAAX-proteins <=> PPi (rxn43578, EC 2.5.1.58)
- Farnesyldiphosphate + PROT-CYS <=> PPi + Protein-S-farnesyl-L-cysteines (rxn43919)
- Farnesyldiphosphate => PPi + guaia-4,6-diene (rxn44126, EC 4.2.3.179)
- H2O + Farnesyldiphosphate <=> PPi + (+)-corvol ether B (rxn44170, EC 4.2.3.163)
- H+ + Farnesyldiphosphate + (31R)-8-ethyl-12-methylbacteriochlorophyllide e <=> PPi + (31R)-8-ethyl-12-methylbacteriochlorophyll e (rxn44171)
- H+ + Farnesyldiphosphate + (31R)-8,12-diethylbacteriochlorophyllide c <=> PPi + (31R)-8,12-diethylbacteriochlorophyll c (rxn44496)
- H+ + Farnesyldiphosphate + (31R)-8,12-diethylbacteriochlorophyllide e <=> PPi + (31R)-8,12-diethylbacteriochlorophyll e (rxn45074)
- Farnesyldiphosphate <=> PPi + (-)-alpha-isocomene (rxn45188, EC 4.2.3.136)
- Farnesyldiphosphate => PPi + (2S,3R,6S,9S)-(-)-protoillud-7-ene (rxn45325, EC 4.2.3.160)
- H+ + Farnesyldiphosphate + (31R)-8-ethyl-12-methylbacteriochlorophyllide d <=> PPi + (31R)-8-ethyl-12-methylbacteriochlorophyll d (rxn45503)
- H+ + Farnesyldiphosphate + 12-ethyl-8-isobutylbacteriochlorophyllide d <=> PPi + 12-ethyl-8-isobutylbacteriochlorophyll d (rxn45841)
- Farnesyldiphosphate => PPi + (+)-eremophilene (rxn45903, EC 4.2.3.ek)
- H+ + Farnesyldiphosphate + (31R)-8,12-diethylbacteriochlorophyllide d <=> PPi + (31R)-8,12-diethylbacteriochlorophyll d (rxn46008)
- Farnesyldiphosphate + 4,6,8-trihydroxydibenzodiazepinone <=> PPi + 11H-dibenzo(b,E)(1,4)diazepin-11-one, 5,10-dihydro-4,6,8-trihydroxy-10-((2E,6E)-3,7,11-trimethyl-2,6,10-dodecatrien-1-yl)- (rxn46191)
- H2O + Farnesyldiphosphate <=> PPi + (+)-corvol ether A (rxn46221, EC 4.2.3.171)
- H+ + Farnesyldiphosphate + 12-ethyl-8-propylbacteriochlorophyllide c <=> PPi + 12-ethyl-8-propylbacteriochlorophyll c (rxn46300)
- H+ + Farnesyldiphosphate + Chlorophyllide-e <=> PPi + bacteriochlorophyll e (rxn46450)
- H2O + Farnesyldiphosphate => PPi + (+)-(1(10)E,4E,6S,7R)-germacradien-6-ol (rxn46663, EC 4.2.3.166)
- Farnesyldiphosphate => PPi + (3S)-(+)-asterisca-2(9),6-diene (rxn47170, EC 4.2.3.161)
- Farnesyldiphosphate + 2-methyl-4-hydroxyquinoline => PPi + Aurachin D (rxn47259)
- H2O + Farnesyldiphosphate => PPi + 5-hydroxy-alpha-gurjunene (rxn47338, EC 4.2.3.184)
- Farnesyldiphosphate => PPi + (1R,4R,5S)-(-)-guaia-6,10(14)-diene (rxn47671, EC 4.2.3.165)
- H+ + Farnesyldiphosphate + 12-ethyl-8-propylbacteriochlorophyllide d <=> PPi + 12-ethyl-8-propylbacteriochlorophyll d (rxn47681)
- H2O + Heme + Farnesyldiphosphate <=> PPi + ferroheme o (rxn47876, EC 2.5.1.141)
- H2O + Farnesyldiphosphate => PPi + (-)-hedycaryol (rxn47972, EC 4.2.3.187)
- Farnesyldiphosphate => PPi + (+)-alpha-amorphene (rxn48009)
- H+ + Farnesyldiphosphate + 12-ethyl-8-isobutylbacteriochlorophyllide c <=> PPi + 12-ethyl-8-isobutylbacteriochlorophyll c (rxn48041)
- H+ + Farnesyldiphosphate + 12-ethyl-8-isobutylbacteriochlorophyllide e <=> PPi + 12-ethyl-8-isobutylbacteriochlorophyll e (rxn48399)
- H2O + Farnesyldiphosphate => PPi + 10-epi-juneol (rxn48517, EC 4.2.3.172)
- Farnesyldiphosphate => PPi + (-)-premnaspirodiene (rxn48613)
- Farnesyldiphosphate + L-cysteinyl-[protein] <=> PPi + S-(2E,6E)-farnesyl-L-cysteinyl-[protein] (rxn48827)
- 2 Farnesyldiphosphate => PPi + presqualene diphosphate (rxn49494)
- Farnesyldiphosphate => PPi + (E,R)-alpha-bisabolene (rxn49683)
- Farnesyldiphosphate => PPi + (+)-guaia-6,9-diene (rxn49684)
- Farnesyldiphosphate => PPi + germacrene A (rxn49685)
- Farnesyldiphosphate => PPi + gamma-humulene (rxn49686)
- H2O + Farnesyldiphosphate <=> PPi + epi-cedrol (rxn49745)
- H2O + Farnesyldiphosphate <=> PPi + patchoulol (rxn49881)
- Farnesyldiphosphate => PPi + (+)-alpha-santalene (rxn50004)
- Farnesyldiphosphate <=> PPi + (+)-sativene (rxn50141)
- Farnesyldiphosphate <=> PPi + alpha-copaene (rxn50257)
- Farnesyldiphosphate => PPi + 7-Epizingiberene (rxn50423)
- NADPH + O2 + H+ + Farnesyldiphosphate => H2O + NADP + (2E,6E,10E)-12-hydroxy-3,7,11-trimethyldodeca-2,6,10-trien-1-yl phosphonatooxyphosphonate (rxn51836)
- Farnesyldiphosphate => PPi + alpha-selinene (rxn52394)
- Farnesyldiphosphate + 3,5-dimethylorsellinate => PPi + H+ + (3R)-3-farnesyl-6-hydroxy-2,3,5-trimethyl-4-oxocyclohexa-1,5-diene-1-carboxylate (rxn52824)
- H2O + Farnesyldiphosphate => PPi + (2E,6E)-hedycaryol (rxn53626)
- H2O + Farnesyldiphosphate => PPi + (2Z,6E)-hedycaryol (rxn53627)
- 6 Isopentenyldiphosphate + Farnesyldiphosphate => 6 PPi + Solanesyl diphosphate (rxn53879)
- Farnesyldiphosphate => PPi + delta-cadinene (rxn54120)
- H2O + Farnesyldiphosphate => PPi + (6E)-nerolidol (rxn54194)
- 2 H2O + Farnesyldiphosphate => PPi + 7-epi-ent-eudesmane-5,11-diol (rxn54420)
- Farnesyldiphosphate => PPi + (-)-5-epi-eremophilene (rxn54421)
- Farnesyldiphosphate => PPi + sesquisabinene A (rxn54780)
- Farnesyldiphosphate => PPi + sesquisabinene B (rxn54781)
- S-Adenosyl-L-methionine + Farnesyldiphosphate => S-Adenosyl-homocysteine + H+ + pre-sodorifen diphosphate (rxn54802)
- H2O + Farnesyldiphosphate => PPi + valerianol (rxn54871)
- Farnesyldiphosphate + Orsellinate => PPi + ilicicolinate B (rxn55378)
- Farnesyldiphosphate + 4-hydroxy-6-(pyridin-3-yl)-2H-pyran-2-one => PPi + 4-hydroxy-3-[(2E,6E)-farnesyl]-6-(pyridin-3-yl)-2H-pyran-2-one (rxn55662)
- Farnesyldiphosphate => PPi + dauca-4,7-diene (rxn55781)
- Farnesyldiphosphate + 6-Hydroxymellein => PPi + verruculide C (rxn55821)
- H2O + Farnesyldiphosphate => PPi + (-)-alpha-acorenol (rxn56130)
- H2O + Farnesyldiphosphate => PPi + koraiol (rxn56131)
- H2O + Farnesyldiphosphate => PPi + trichobrasilenol (rxn56132)
- Farnesyldiphosphate => PPi + african-3-ene (rxn56133)
- Farnesyldiphosphate => PPi + african-1-ene (rxn56134)
- Farnesyldiphosphate + 5,7-dihydroxy-4-methylphthalide => PPi + 4-farnesyl-3,5-dihydroxy-6-methylphthalide (rxn56140)
- 2 Isopentenyldiphosphate + Farnesyldiphosphate => 2 PPi + pendp (rxn56182)
- Farnesyldiphosphate => PPi + allo-aromadendrene (rxn56306)
- Farnesyldiphosphate + L-tryptophyl-[protein] <=> PPi + (2S,3R)-3-farnesyl-2,3-dihydro-2,N(alpha)-cyclo-L-tryptophyl-[protein] (rxn56519)
- Farnesyldiphosphate => PPi + gamma-gurjunene (rxn56522)
- Farnesyldiphosphate => PPi + (Z)-beta-farnesene (rxn56539)
- Farnesyldiphosphate => PPi + beta-acoradiene (rxn56542)
- Farnesyldiphosphate => PPi + beta-bisabolene (rxn56544)
- Farnesyldiphosphate => PPi + (Z)-alpha-bisabolene (rxn56545)
- H2O + Farnesyldiphosphate => PPi + (1S,6S,7R)-sesquipiperitol (rxn56612)
- H2O + Farnesyldiphosphate => PPi + delta-cadinol (rxn56716)
- 6 Isopentenyldiphosphate + Farnesyldiphosphate => 6 PPi + ditrans,hexacis-Nonaprenyl diphosphate (rxn59731)